MNXR198460: reaction in the MetaNetX namespace

Reaction: 4-Hydroxybenzyl isothiocyanate (MNXM117927) + sulfate (MNXM58) = (E)-2-(4-hydroxyphenyl)-N-(sulfonatooxy)ethenimidothioate (MNXM1372352)
Mass and charge balanced.

The same reaction in each source database:
- ModelSEED rxn47617: (E)-2-(4-hydroxyphenyl)-N-(sulfonatooxy)ethenimidothioate = Sulfate + 4-hydroxybenzyl isothiocyanate
